MATN1
Organism: Homo sapiens

Complexes listed under this subunit:
Matrilin-1 - Matrilin-3 complex: MATN3 x2, MATN1 x2 [ComplexPortal; PMID 10660556, 10367731, 9651330, 14755292, 29310791, 15075323]
Matrilin-1 complex: MATN1 x3 [ComplexPortal; PMID 9699631, 10367731, 10660556, 10397755, 9651330, 14755292, 29310791, 15075323, 1600245]